Casini2022 - Methanothermobacter marburgensis Marburg (BioModels MODEL2211290003): Pseudomurein biosynthesis
Organism: Methanothermobacter marburgensis str. Marburg
5 reactions and 13 genes.

reaction | equation | compartment | EC | gene rule | PMID
N-Acetyltalosaminuronic acid from N-acetylaltrosaminuronic (N-ACETYL-D-acetylgalactosamine) synthesis, epimerase?? | N-acetylaltrosaminuronic acid ⇌ N-Acetyltalosaminuronic acid | cytosol | - | ISG34_03875 | -
binding of the UDP-N-acetyl-D-glucosamine and N-Acetyltalosaminuronic acid (via B1-3 bond) | UDP-N-acetyl-D-glucosamine, UDP-GlcNAc + N-Acetyltalosaminuronic acid ⇌ bonded UDP-N-acetyl-D-glucosamine and N-Acetyltalosaminuronic acid (via B1-3 bond) + H2O | cytosol | - | - | -
Pseudomurein biosynthesis (sum) glucosamine only | 2 bonded UDP-N-acetyl-D-glucosamine and N-Acetyltalosaminuronic acid (via B1-3 bond) + 4 L-Glutamate + 2 L-Lysine, 2,6-Diaminohexanoic acid + 2 L-Alanine + 8 ATP → 8 ADP + 2 UDP, Uridine 5'-diphosphate + 8 Phosphate + 8 Intracellular proton, H+_c + pseudomurein with glucosamine only | cytosol | - | - | -
binding of the UDP-N-acetyl-D-galactosamine and N-Acetyltalosaminuronic acid (via B1-3 bond) | UDP-N-acetyl-D-galactosamine + N-Acetyltalosaminuronic acid ⇌ bonded UDP-N-acetyl-D-galactosamine and N-Acetyltalosaminuronic acid (via B1-3 bond) + H2O | cytosol | - | ISG34_01140 | -
Pseudomurein biosynthesis (sum) galactosamine only | 2 bonded UDP-N-acetyl-D-galactosamine and N-Acetyltalosaminuronic acid (via B1-3 bond) + 4 L-Glutamate + 2 L-Lysine, 2,6-Diaminohexanoic acid + 2 L-Alanine + 8 ATP → 8 ADP + 2 UDP, Uridine 5'-diphosphate + 8 Phosphate + 8 Intracellular proton, H+_c + pseudomurein with galactosamine only | cytosol | - | ISG34_04535 and ISG34_04540 and ISG34_06240 and ISG34_04795 and ISG34_05550 and ISG34_00275 and ISG34_08775 and ISG34_01130 and ISG34_04010 and ISG34_06110 and ISG34_06185 | -

Genes: ISG34_03875, ISG34_01140, ISG34_04535, ISG34_04540, ISG34_06240, ISG34_04795, ISG34_05550, ISG34_00275, ISG34_08775, ISG34_01130, ISG34_04010, ISG34_06110, ISG34_06185